Paper: PMC12847176
Pathway figure: Nemophilosides A–I, nine meroterpenoid glucosides isolated from Nemophila menziesii
